Curated chemical-gene interactions, Comparative Toxicogenomics Database
Organism: Mus musculus

The compound results in increased expression of mRNA:
- Acta2, Col1a1, Fgf2, Tgfb1 (PMID 30818366)

The compound results in increased expression of protein:
- Ccl2 (PMID 19880577)
- Mmp9 (PMID 19837106)

The compound results in increased phosphorylation of protein:
- Mapk1, Mapk3 (PMID 19837106)

The compound binds to protein:
- Ppara (PMID 12009843)

Interactions in context:
- ALOX5 protein promotes the reaction [Ovalbumin results in increased abundance of the compound] (PMID 12794006)
- zileuton inhibits the reaction [ALOX5 protein promotes the reaction [Ovalbumin results in increased abundance of the compound]] (PMID 12794006)
- [zileuton results in decreased activity of ALOX5 protein] which results in decreased abundance of the compound (PMID 9593866)
- CCL12 protein results in increased abundance of the compound (PMID 12388339)
- zileuton inhibits the reaction [CCL12 protein results in increased abundance of the compound] (PMID 12388339)
- CCL2 protein results in increased abundance of the compound (PMID 12388339)
- zileuton inhibits the reaction [CCL2 protein results in increased abundance of the compound] (PMID 12388339)
- CXCL1 protein results in increased abundance of the compound (PMID 12388339)
- zileuton inhibits the reaction [CXCL1 protein results in increased abundance of the compound] (PMID 12388339)
- [LY 171883 binds to and results in decreased activity of CYSLTR1 protein] which results in decreased abundance of the compound (PMID 8014878)
- the compound inhibits the reaction [Zymosan results in increased expression of HMOX1 protein] (PMID 11454666)
- [Lipopolysaccharides co-treated with IFNG protein] results in increased abundance of the compound (PMID 15177302)
- Mangifera indica extract inhibits the reaction [[Lipopolysaccharides co-treated with IFNG protein] results in increased abundance of the compound] (PMID 15177302)
- mangiferin inhibits the reaction [[Lipopolysaccharides co-treated with IFNG protein] results in increased abundance of the compound] (PMID 15177302)
- the compound promotes the reaction [Lipopolysaccharides results in increased secretion of IL10 protein] (PMID 16313356)
- the compound inhibits the reaction [Lipopolysaccharides results in increased secretion of IL12B protein] (PMID 16313356)
- [SC 41930 binds to and results in decreased activity of LTB4R protein] which results in decreased abundance of the compound (PMID 8014878)
- the compound binds to and affects the activity of LTB4R1 protein (PMID 10934232)
- LTB4R1 protein affects the susceptibility to the compound (PMID 10934232)
- 2-(2-amino-3-methoxyphenyl)-4H-1-benzopyran-4-one inhibits the reaction [the compound results in increased expression of MMP9 protein] (PMID 19837106)
- SB 203580 inhibits the reaction [the compound results in increased expression of MMP9 protein] (PMID 19837106)
- the compound inhibits the reaction [[Zymosan results in increased expression of NOS2 protein] which results in increased chemical synthesis of Nitrites] (PMID 11454666)

Effects on cell and tissue processes:
- [[IFNG protein co-treated with Lipopolysaccharides] results in increased leukotriene metabolic process] which results in increased secretion of the compound, in Macrophages, Cell Line, Tumor (PMID 39688681)
- [Nanotubes, Carbon affects leukotriene metabolic process] which results in increased secretion of the compound, in Macrophages, Cell Line, Tumor (PMID 39688681)
- (E)-3-((((6-(2-carboxyethenyl)-5-((8-(4-methoxyphenyl)octyl)oxy)-2-pyridinyl)methyl)thio)methyl)benzoic acid inhibits the reaction [the compound results in increased positive regulation of cytosolic calcium ion concentration], in Neutrophils (PMID 10477044)
- the compound results in increased positive regulation of cytosolic calcium ion concentration, in Neutrophils (PMID 10477044)
- (E)-3-((((6-(2-carboxyethenyl)-5-((8-(4-methoxyphenyl)octyl)oxy)-2-pyridinyl)methyl)thio)methyl)benzoic acid inhibits the reaction [the compound results in increased positive regulation of neutrophil extravasation], in Skin (PMID 10477044)
- the compound results in increased positive regulation of neutrophil extravasation, in Skin (PMID 10477044)

Compound: Leukotriene B4 (MeSH D007975)
